Akap4 (MGI:MGI:102794)
GO-CAM causal activity model. Organism: Mus musculus.

Annotated activities:
- Akap4 acts causally upstream of or within establishment of protein localization (occurs in sperm; primary input Prkar2a) [mutant phenotype: PMID 15385410]
- Akap4 acts causally upstream of or within cell surface receptor protein serine/threonine kinase signaling pathway [physical interaction: PMID 9852104]
- Akap4 acts causally upstream of or within establishment of protein localization (occurs in sperm; primary input Spa17) [mutant phenotype: PMID 15385410]
- Akap4 acts causally upstream of or within establishment of protein localization (occurs in sperm; primary input Prkaca) [mutant phenotype: PMID 15385410]
- Akap4 acts causally upstream of or within intracellular protein localization [mutant phenotype: PMID 8088444]
- Akap4 acts causally upstream of or within motile cilium assembly (occurs in sperm) [mutant phenotype: PMID 15385410]
- Akap4 has protein binding; input Eno4; occurs in sperm [physical interaction: PMID 23675479]
- Akap4 has protein binding; input Akap3 [physical interaction: PMID 12606363]
- Akap4 has protein binding; input Fsip1 [physical interaction: PMID 12606363]
- Akap4 has protein binding; input Fsip2 [physical interaction: PMID 12606363]
Other statements:
- Akap4 (located in cilium (part of spermatid)) [direct assay: PMID 21715716]
- Akap4 (located in sperm fibrous sheath (part of sperm)) [direct assay: PMID 16687649]
- Akap4 (located in sperm principal piece) [direct assay: PMID 12606363]